3-(4-hydroxy-2-methoxybenzylidene)anabaseine
Rattus norvegicus, Comparative Toxicogenomics Database, MeSH C116666

Interactions in context:
- 3-(4-hydroxy-2-methoxybenzylidene)anabaseine binds to and results in increased activity of CHRNA7 protein (PMID 18321476)
- [3-(4-hydroxy-2-methoxybenzylidene)anabaseine co-treated with 5-hydroxyindole] results in increased activity of CHRNA7 protein (PMID 18321476)
- methyllycaconitine inhibits the reaction [[3-(4-hydroxy-2-methoxybenzylidene)anabaseine co-treated with 5-hydroxyindole] results in increased activity of CHRNA7 protein] (PMID 18321476)
- Tetrodotoxin inhibits the reaction [[3-(4-hydroxy-2-methoxybenzylidene)anabaseine co-treated with 5-hydroxyindole] results in increased activity of CHRNA7 protein] (PMID 18321476)
